Curated chemical-gene interactions, Comparative Toxicogenomics Database
Organism: Homo sapiens

The compound results in increased expression of protein alternative form:
- SDC1, SDC4 (PMID 19875451)

Interactions in context:
- the compound inhibits the reaction [[IFNG protein co-treated with TNF protein] results in increased secretion of SDC1 protein] (PMID 19875451)
- the compound inhibits the reaction [[IFNG protein co-treated with TNF protein] results in increased secretion of SDC4 protein] (PMID 19875451)
- the compound inhibits the reaction [Tetradecanoylphorbol Acetate results in increased secretion of SDC1 protein] (PMID 19875451)
- the compound results in decreased secretion of and results in decreased cleavage of SDC1 protein (PMID 19875451)
- the compound inhibits the reaction [Tetradecanoylphorbol Acetate results in increased secretion of SDC4 protein] (PMID 19875451)
- the compound results in decreased secretion of and results in decreased cleavage of SDC4 protein (PMID 19875451)

Compound: GW280264X (MeSH C492546)
